# ybgJ-ybgH

Organism: Bacillus subtilis 168
Source: DBTBS 4.1

Genes
Genes Synonyms Direction Genome position Function COG ID
ybgJ glsA - 264191..265174 COG2066E
ybgH glnT - 262720..264111

 

Operon evidence: Northern blotting (2.5 kb transcript)
Reference: Satomura T, et al. (2005)

Promoters

Binding factor Regulation Location Absolute position Binding seq.(cis-element) Experimental evidence
YcbA Positive -56:-13 265282..265325 CAAAATGTTTTTGTCGTATTTTGTATGATTCTGTAGTCTCCATT Satomura T, et al. (2005): GS FT
SigA Promoter -55:+20 265250..265324 AAAATGTTTTTGTCGTATTTTGTATGATTCTGTAGTCTCCATTATACAGTAATTATACCTTCCGCTATTATGAAA Satomura T, et al. (2005): PE

Terminator

Terminator sequence Absolute position Position from stop codon Free energy [kcal/mol] Downstream of
CATAAGAAAAGGGTGTTCAGACATATGGGCTGAACACCTTTCTCTTTTTGCGT
           >>>>>>>>>         <<<<<<<<<
262699..262725
-5..21
-15.5
ybgH
